LSM12 (LSM12 homolog (S. cerevisiae))
Signalling relations curated in SPIKE. Organism: Homo sapiens.

- Interacts with: GOLM1 (Y2H) [PMID 17145710]; DSTYK (Y2H) [PMID 17145710, 17353931]; VHL (Y2H) [PMID 17145710]; IKBKE (Y2H) [PMID 17145710]